DKFZP586L2318: pathway-derived functional interactions
Reactome functional interaction network. Organism: Homo sapiens.

- DKFZP586L2318 is acted on by [activation] SUMO1.
- DKFZP586L2318 is functionally linked, without direction, to [same complex, shared input] GPR37, PARK2.